MNXR115218: CDP-diacylglycerol--inositol 3-phosphatidyltransferase

Reaction: CMP + H(+) + phosphatidylinositol 40:3(1-) = myo-inositol + a CDP-diacylglycerol
Mass and charge balanced.
EC numbers: 2.7.8.11 (CDP-diacylglycerol--inositol 3-phosphatidyltransferase)

The same reaction in each source database:
- MetaCyc 2.7.8.11-RXN: a CDP-diacylglycerol + myo-inositol => a 1-phosphatidyl-1D-myo-inositol + CMP + H+
